HMBS: pathway-derived functional interactions
Reactome functional interaction network. Organism: Homo sapiens.

- HMBS is acted on by [expression control] SP1.
- HMBS is functionally linked, without direction, to [predicted, same reaction] UROD.
- HMBS is functionally linked, without direction, to [same reaction] ALAS1, CPOX, UROS.